C1R
Type: protein
Organism: Homo sapiens
Identifier: P00736
Protein name: Complement C1r subcomponent

Curated causal relations that act on it:
- CSNK2A1 (Casein kinase II subunit alpha) down-regulates the activity of C1R by phosphorylation at Ser206 (TEASGYIsSLEYPRS).
  Evidence (PMID 8635594; in vitro): We provide evidence that this kinase phosphorylates Clr at the level of Ser189.   Accessibility of Ser189 was low in intact C1r, due in part to the presence of one of the oligosaccharides borne by the alpha region, further reduced in the presence of calcium, and abolished when C1r was incorporated into the C1s-C1r-C1r-C1s tetramer or the C1 complex.